CFAP119 (Homo sapiens): relations recorded in Comparative Toxicogenomics Database

CFAP119 is affected by N(alpha)-methyl-L-tryptophan [PMID 31054353]; belinostat [PMID 27188386]; bisphenol A [PMID 31601247]; cisplatin [PMID 27392435]; fulvestrant [PMID 31601247]; leflunomide [PMID 28988120]; methyl methanesulfonate [PMID 23649840]; nickel sulfate [PMID 22714537]; paracetamol [PMID 29067470]; rotenone [PMID 29955902]; valproic acid [PMID 29154799].